# Quillaic acid 3-O-beta-D-xylosyl-1,3-(beta-D-galactosyl-1,2)-beta-D-glucuronide-28-O-beta-D-fucoside + UDP-L-rhamnose <=> Quillaic acid 3-O-beta-D-xylosyl-1,3-(beta-D-galactosyl-1,2)-beta-D-glucuronide-28-O-alpha-L-rhamnosyl-1,2-beta-D-fucoside + UDP
KEGG reaction R13157

[Equation]
Quillaic acid 3-O-beta-D-xylosyl-1,3-(beta-D-galactosyl-1,2)-beta-D-glucuronide-28-O-beta-D-fucoside + UDP-L-rhamnose <=> Quillaic acid 3-O-beta-D-xylosyl-1,3-(beta-D-galactosyl-1,2)-beta-D-glucuronide-28-O-alpha-L-rhamnosyl-1,2-beta-D-fucoside + UDP

[Compounds]
UDP (C00015, C9H14N2O12P2)
UDP-L-rhamnose (C02199, C15H24N2O16P2)
Quillaic acid 3-O-beta-D-xylosyl-1,3-(beta-D-galactosyl-1,2)-beta-D-glucuronide-28-O-beta-D-fucoside (C22656, C53H82O24)
Quillaic acid 3-O-beta-D-xylosyl-1,3-(beta-D-galactosyl-1,2)-beta-D-glucuronide-28-O-alpha-L-rhamnosyl-1,2-beta-D-fucoside (C22658, C59H92O28)

[Substrate-product pairs]
Quillaic acid 3-O-beta-D-xylosyl-1,3-(beta-D-galactosyl-1,2)-beta-D-glucuronide-28-O-beta-D-fucoside / Quillaic acid 3-O-beta-D-xylosyl-1,3-(beta-D-galactosyl-1,2)-beta-D-glucuronide-28-O-alpha-L-rhamnosyl-1,2-beta-D-fucoside (RC00049)

[Pathways]
Biosynthesis of various plant secondary metabolites (map00999)
Metabolic pathways (map01100)
Biosynthesis of secondary metabolites (map01110)

[Modules]
QS-7 biosynthesis, 2,3-epoxysqualene => QS-7 (M00971)

[Enzymes]
(EC 2.4.1.-)

[Orthologs]
quillaic acid 3-O-Xyl/L-Rha-1,3-(Gal-1,2)-GlcA-28-O-Fuc alpha-1,2-rhamnosyltransferase (UGT91AR1, K26489)

[Comment]
rhamnosyltransferase

[References]
Reed J et al. Elucidation of the pathway for biosynthesis of saponin adjuvants from the soapbark tree. Science 379:1252-1264 (2023) PMID:36952412
